Caption: Filling gap by integrated bioinformatics approach. A diagram of the integrated bioinformatics tools used for filling the gaps in the metabolic network. A missing enzyme of D-xylose reductase in xylose degradation pathway is used as an example to illustrate the gap filling process.
Paper: Improved annotation through genome-scale metabolic modeling of Aspergillus oryzae. Wanwipa Vongsangnak, et al. BMC Genomics. 2008;9:245-245. PMC2413144, F2
Pathway figure: Filling gap by integrated bioinformatics approach
